Pentose Phosphate Pathway in Escherichia coli O157:H7 str. TW14359
Subsystem of iECSP_1301, a genome-scale metabolic model of Escherichia coli O157:H7 str. TW14359. It holds 12 reactions and 12 genes.

reaction | equation | compartment | EC | gene rule | PMID
G6PDH2r: Glucose 6-phosphate dehydrogenase | D-Glucose 6-phosphate + NADP+ <-> 6-phospho-D-glucono-1,5-lactone + H+ + NADPH | cytosol | 1.1.1.363, 1.1.1.49 | zwf [ECSP_2426] | -
PGL: 6-phosphogluconolactonase | 6-phospho-D-glucono-1,5-lactone + H2O -> 6-Phospho-D-gluconate + H+ | cytosol | 3.1.1.31 | pgl [ECSP_0820] | -
EDD: 6-phosphogluconate dehydratase | 6-Phospho-D-gluconate -> 2-Dehydro-3-deoxy-D-gluconate 6-phosphate + H2O | cytosol | 4.2.1.12 | edd [ECSP_2425] | -
EDA: 2-dehydro-3-deoxy-phosphogluconate aldolase | 2-Dehydro-3-deoxy-D-gluconate 6-phosphate -> Glyceraldehyde 3-phosphate + Pyruvate | cytosol | 4.1.2.14, 4.1.2.55 | eda [ECSP_2424] | -
TALA: Transaldolase | Glyceraldehyde 3-phosphate + Sedoheptulose 7-phosphate <-> D-Erythrose 4-phosphate + D-Fructose 6-phosphate | cytosol | 2.2.1.2 | talA [ECSP_3402] or talB [ECSP_0008] | -
FBA3: Sedoheptulose 1,7-bisphosphate D-glyceraldehyde-3-phosphate-lyase | Sedoheptulose 1,7-bisphosphate <-> Dihydroxyacetone phosphate + D-Erythrose 4-phosphate | cytosol | 4.1.2.13 | fbaA [ECSP_3891] | -
TKT2: Transketolase | D-Erythrose 4-phosphate + D-Xylulose 5-phosphate <-> D-Fructose 6-phosphate + Glyceraldehyde 3-phosphate | cytosol | 2.2.1.1 | tktB [ECSP_3403] | -
TKT1: Transketolase | Alpha-D-Ribose 5-phosphate + D-Xylulose 5-phosphate <-> Glyceraldehyde 3-phosphate + Sedoheptulose 7-phosphate | cytosol | 2.2.1.1 | tktB [ECSP_3403] | -
PFK_3: Phosphofructokinase (s7p) | ATP + Sedoheptulose 7-phosphate -> ADP + H+ + Sedoheptulose 1,7-bisphosphate | cytosol | 2.7.1.11 | pfkA [ECSP_4978] | -
GND: Phosphogluconate dehydrogenase | 6-Phospho-D-gluconate + NADP+ -> CO2 + NADPH + D-Ribulose 5-phosphate | cytosol | 1.1.1.44, 1.1.1.351 | gnd [ECSP_2780] | -
RPE: Ribulose 5-phosphate 3-epimerase | D-Ribulose 5-phosphate <-> D-Xylulose 5-phosphate | cytosol | 5.1.3.1 | rpe [ECSP_4335] | -
RPI: Ribose-5-phosphate isomerase | Alpha-D-Ribose 5-phosphate <-> D-Ribulose 5-phosphate | cytosol | 5.3.1.6 | rpiA [ECSP_3881] | -